MNXR183098: reaction in the MetaNetX namespace

Reaction: UDP + (GlcNAc)1(MurNAc)1(D-Ala-D-Ala-Lys-gamma-D-Glu-Ala)1(PP-Und)1 = UDP-N-acetyl-alpha-D-glucosamine + (MurNAc)1(D-Ala-D-Ala-Lys-gamma-D-Glu-Ala)1(PP-Und)1
Not balanced or not checked.
Compounds:
- UDP (MNXM1102128; chebi:58223), C9H11N2O12P2, charge -3, SMILES O=C1C=CN([C@@H]2O[C@H](COP(=O)([O-])OP(=O)([O-])[O-])[C@@H](O)[C@H]2O)C(=O)N1
- (GlcNAc)1(MurNAc)1(D-Ala-D-Ala-Lys-gamma-D-Glu-Ala)1(PP-Und)1 (MNXM174077; seedM:cpd21682)
- UDP-N-acetyl-alpha-D-glucosamine (MNXM1104529; chebi:57705), C17H25N3O17P2, charge -2, SMILES CC(=O)N[C@H]1[C@@H](OP(=O)([O-])OP(=O)([O-])OC[C@H]2O[C@@H](N3C=CC(=O)NC3=O)[C@H](O)[C@@H]2O)O[C@H](CO)[C@@H](O)[C@@H]1O
- (MurNAc)1(D-Ala-D-Ala-Lys-gamma-D-Glu-Ala)1(PP-Und)1 (MNXM174106; seedM:cpd21681)

The same reaction in each source database:
- ModelSEED rxn39634: UDP-N-acetylglucosamine + (MurNAc)1(D-Ala-D-Ala-Lys-gamma-D-Glu-Ala)1(PP-Und)1 = UDP + (GlcNAc)1(MurNAc)1(D-Ala-D-Ala-Lys-gamma-D-Glu-Ala)1(PP-Und)1
